P(1),P(5)-di(adenosine-5'-)pentaphosphate
Rattus norvegicus, Comparative Toxicogenomics Database, MeSH C012275

Interactions in context:
- P(1),P(5)-di(adenosine-5'-)pentaphosphate analog inhibits the reaction [[Nitrites co-treated with Oxygen deficiency] results in increased expression of SIRT1 mRNA] (PMID 22892143)
